Automatic matches of the figure's words to Homo sapiens gene names (unchecked): DHX9, IL36B, IL18, IL36G, FGF21, GJA1, GSDMC, ANO6, IRF3, FOXO3, NLRP3, GSDME, GZMB, GBP1
Automatic matches of the figure's words to Mus musculus gene names (unchecked): Nlrp9b, Dhx9, Il36b, Il18, Il36g, Fgf21, Gja1, Gsdmc, Ano6, Irf3, Foxo3, Nlrp3, Gsdme, Gzmb

Caption: A pathway map of the 15 pyroptosis-related signature genes. Pathway map of 15 genes involved in pyroptosis regulation as summarized from references. ROS, reactive oxygen species; LPS, lipopolysaccharide.
Paper: A novel pyroptosis-related signature predicts prognosis and response to treatment in breast carcinoma. Haochen Yu, et al. Aging (Albany NY). 2022 Jan 31;14(2):989-1013. PMC8833126, F9
Pathway figure: Novel pyroptosis-related signature predicts prognosis and response to treatment in breast carcinoma
